Relations of Homo sapiens GBP3 in Comparative Toxicogenomics Database, through Pathway Commons
This database curates links between chemicals and genes. Its gene-to-gene pairs are inferred by rule, often only because both genes are linked to the same chemical, so the cited papers may not show a direct effect.

GBP3 has its expression controlled by IFNA2.
GBP3 is affected by (-)-epigallocatechin 3-gallate [PMID 22079256]; 2,3,7,8-tetrachlorodibenzodioxine [PMID 20106945, 21632981]; 2-palmitoylglycerol [PMID 37199045]; Arsenic [PMID 25304211]; CGP 52608 [PMID 28238834]; Calcimycin [PMID 21331654]; Fulvic acid [PMID 21331654]; N(alpha)-methyl-L-tryptophan [PMID 31054353]; aflatoxin B1 [PMID 27153756]; all-trans-retinoic acid [PMID 23830798, 33167477]; benzo[a]pyrene [PMID 20106945, 21632981, 21871943, 23735875, 27901495]; calcitriol [PMID 21592394]; cyclosporin A [PMID 27989131]; doxorubicin [PMID 29803840]; entinostat [PMID 27188386]; ethyl methanesulfonate [PMID 23649840]; formaldehyde [PMID 23649840]; malathion [PMID 37047231]; methyl methanesulfonate [PMID 23649840]; naphthoquinone [PMID 23811387]; nickel atom [PMID 23195993, 25583101]; paracetamol [PMID 21420995, 26690555, 33387578]; perfluorooctane-1-sulfonic acid [PMID 27153767]; phorbol 13-acetate 12-myristate [PMID 21331654]; potassium chromate [PMID 22079256].
GBP3 is affected by silicon dioxide [PMID 25895662]; testosterone [PMID 21592394]; valproic acid [PMID 29154799].
GBP3 is in a complex with RORA.